Signaling pathways and their targeted therapies in NSCLC
Targeted Therapies for Lung Cancer. Jill E. Larsen, et al. Cancer J. ;17(6):512-527. PMC3381956, FIGURE 1

Signaling pathways and their targeted therapies in NSCLC. Aberrant signaling resulting in activation of growth stimulatory pathways or interference of growth inhibitory pathways has been implicated in lung cancer pathogenesis. Activation of RTKs through ligand binding leads to up-regulation of multiple signaling pathways including the RAS/RAF/MEK pathway, the PI3K/AKT/mTOR pathway, and the STAT. GF, growth factor.

Text mining of the figure suggests these Homo sapiens genes: HGF, EGF, EGFR, KIT, PTEN, FADD, SRC, TSC2, TSC1, MTOR, STK11, HIF1A
